CFB
Organism: Homo sapiens
Protein name: Complement factor B

Ligands in cell-cell communication lists:
1. CFD (Complement factor D): listed by NicheNet v2
2. CFH (Complement factor H): listed by NicheNet v2